Pathway: 7,8-dihydroneopterin triphosphate biosynthesis
Organism: Helicobacter hepaticus (strain ATCC 51449 / 3B1)

Class: Cofactor biosynthesis

Sub-pathway: 7,8-dihydroneopterin triphosphate from GTP
Step 1 of 1: GTP cyclohydrolase 1, gene folE (HH_1712), UniProt Q7VFG4, EC 3.5.4.16
  GTP + H2O = 7,8-dihydroneopterin 3'-triphosphate + formate + H(+) [RHEA:17473]
  Evidence for the pathway: by sequence model
